PTPN22: pathway-derived functional interactions
Reactome functional interaction network. Organism: Homo sapiens.

- PTPN22 acts on [catalysis] CD247, CD3D, CD3E, CD3G, CD4, HLA-DPA1, HLA-DPB1, HLA-DQA1, HLA-DQA2, HLA-DQB1, HLA-DQB2, HLA-DRA, HLA-DRB1, HLA-DRB3, HLA-DRB4, HLA-DRB5, LCK, TRAC, TRAV19, TRAV29DV5, TRAV8-4, TRBC1, TRBV12-3, TRBV7-9, ZAP70.
- PTPN22 is acted on by [expression control] EP300.
- PTPN22 is functionally linked, without direction, to [same complex] CSK.